IFNGR1
Type: protein
Organism: Homo sapiens
Identifier: P15260
Protein name: Interferon gamma receptor 1

Targets:
1. IFNGR1 up-regulates JAK1 by binding. PMID 15864272, PMID 17063185
2. IFNGR1 up-regulates JAK2 by binding. PMID 17063185, PMID 15864272
3. IFNGR1 up-regulates the activity of JAK2 by binding. PMID 23898330
4. IFNGR1 is a component of IFNGR2/INFGR1 (complex). PMID 19041276